CueR regulon
Phenylobacterium zucineum HLK1, RegPrecise 3

Biological process: Copper resistance
Effector: Copper ion, (Cu+)
Regulator family: MerR
Regulator locus tag: PHZ_p0210, PHZ_c1468
Regulog: CueR - Caulobacterales
Regulator type: Transcription factor
Regulation mode: activator (repressor)
Size: 7 genes in 4 operons
Method: comparative genomics reconstruction; positions are relative to the first gene's start codon

Regulated operons:
Operon copC-copD
  Site: ACCTTCCCACTATTGGAAGGT at -129 (score 6.1)
  copC (PHZ_c1481): Copper resistance protein
  copD (PHZ_c1480): Putative copper export protein
Operon copZ
  Site: ACCCTCCCACTGTGGGAAGCT at -41 (score 5.6)
  copZ (PHZ_c1479): Copper chaperone
Operon copA-cueR
  Site: ACCCTCCCATGGTGGGAAACT at -59 (score 5.1)
  copA (PHZ_c1469): Copper-translocating P-type ATPase (EC 3.6.3.4)
  cueR (PHZ_c1468): Copper-responsive transcriptional regulator, MerR family
Operon copA-cueR
  Site: ACCCTCCCATCATGGGAAGGT at -59 (score 6)
  copA (PHZ_p0211): Copper-translocating P-type ATPase (EC 3.6.3.4)
  cueR (PHZ_p0210): Copper-responsive transcriptional regulator, MerR family
